Relations of Homo sapiens ANKRD1 in Comparative Toxicogenomics Database, through Pathway Commons
This database curates links between chemicals and genes. Its gene-to-gene pairs are inferred by rule, often only because both genes are linked to the same chemical, so the cited papers may not show a direct effect.

ANKRD1 has its expression controlled by ESR2 [PMID 19059307]; NOG [PMID 27188386]; PPARA [PMID 19710929, 20110263]; TGFB1 [PMID 30165855]; YAP1.
ANKRD1 is affected by 17beta-estradiol [PMID 20106945, 21632981, 30165855]; 2,3,7,8-tetrachlorodibenzodioxine [PMID 19770486, 20106945, 29704546]; 4,4'-sulfonyldiphenol [PMID 25912373, 30951980]; 5-fluorouracil [PMID 17039268]; CGP 52608 [PMID 28238834]; CH-223191 [PMID 28655636, 29704546]; Gingerenone A [PMID 35326237]; Licochalcone B [PMID 33647349]; N(alpha)-methyl-L-tryptophan [PMID 31054353]; O-methyleugenol [PMID 32234424]; Resveratrol [PMID 26667767]; S-(1,2-dichlorovinyl)-L-cysteine [PMID 35811015]; Silver [PMID 26014281]; aflatoxin B1 [PMID 20106945, 22100608, 27153756]; ampicillin [PMID 21632981]; benzo[a]pyrene [PMID 19770486, 20106945, 21632981, 21871943, 22178795, 22228805 and 3 more]; bis(2-chloroethyl) sulfide [PMID 25102026]; bis(2-ethylhexyl) phthalate [PMID 31163220]; bisphenol A [PMID 25181051, 29275510, 29718440, 35504463]; butanal [PMID 26079696]; cadmium atom [PMID 21172416, 33559965]; cadmium dichloride [PMID 26314618]; cadmium sulfate [PMID 12064557, 14676411, 21783983]; cisplatin [PMID 22023808, 27392435]; cobalt dichloride [PMID 19320972, 24386269].
ANKRD1 is affected by copper(II) chloride [PMID 17211630]; copper(II) sulfate [PMID 19549813]; cyclosporin A [PMID 19770486, 25562108, 27989131]; cylindrospermopsin [PMID 24921660]; dimethylarsinous acid [PMID 23876855]; dioxygen [PMID 24236059]; diquat [PMID 21172416]; dorsomorphin [PMID 27188386]; doxorubicin [PMID 16243910, 29803840, 36227756]; ethanol [PMID 31059573]; folic acid [PMID 17868486]; formaldehyde [PMID 28937961]; geldanamycin [PMID 26705709]; gemcitabine [PMID 17039268]; hydrogen peroxide [PMID 20044591]; iron dichloride [PMID 35984750]; leflunomide [PMID 28988120]; lipopolysaccharide [PMID 26667767, 35811015]; mercury dibromide [PMID 26272509, 27188386]; methylisothiazolinone [PMID 31629900]; methylmercury chloride [PMID 34089799]; nickel sulfate [PMID 22714537]; p-chloromercuribenzoic acid [PMID 26272509, 27188386]; panobinostat [PMID 26272509, 27188386]; paracetamol [PMID 29067470, 33387578].
ANKRD1 is affected by perfluorooctanoic acid [PMID 26794494, 27614199, 32588087]; phenobarbital [PMID 19159669]; phenylmercury acetate [PMID 26272509, 27188386]; pirinixic acid [PMID 19710929]; polychlorobiphenyl [PMID 21334430]; propanal [PMID 26079696]; quinolin-8-ol [PMID 21632981]; raloxifene hydrochloride [PMID 19059307]; silicon dioxide [PMID 25895662]; sodium arsenite [PMID 29301061]; sunitinib [PMID 31533062]; tamoxifen [PMID 19059307]; temozolomide [PMID 31758290]; triadimefon [PMID 26705709]; trichostatin A [PMID 24935251, 26272509, 26705709, 27188386]; tris(2-butoxyethyl) phosphate [PMID 29024780]; tunicamycin [PMID 29453283]; urethane [PMID 28818685]; valproic acid [PMID 23179753, 24383497, 24935251, 25979313, 26272509, 26705709 and 4 more]; verteporfin [PMID 29725256]; vorinostat [PMID 26272509].
ANKRD1 is in a complex with RORA.